Organism: Staphylococcus aureus (strain JH9)

Member: 2-succinyl-5-enolpyruvyl-6-hydroxy-3-cyclohexene-1-carboxylate synthase, gene menD (SaurJH9_1102), UniProt A5IRS9, EC 2.2.1.9
  isochorismate + 2-oxoglutarate + H(+) = 5-enolpyruvoyl-6-hydroxy-2-succinyl-cyclohex-3-ene-1-carboxylate + CO2 [RHEA:25593]
  Cofactors: Mg(2+), Mn(2+), thiamine diphosphate
  Evidence for the pathway: by sequence model
Member: 2-succinylbenzoate--CoA ligase, gene menE (SaurJH9_1847), UniProt A5ITW2, EC 6.2.1.26
  2-succinylbenzoate + ATP + CoA = 2-succinylbenzoyl-CoA + AMP + diphosphate [RHEA:17009]
  Function: Converts 2-succinylbenzoate (OSB) to 2-succinylbenzoyl-CoA (OSB-CoA).
  Evidence for the pathway: by sequence model

Sub-pathway: menaquinol from 1,4-dihydroxy-2-naphthoate
Step 2 of 2: Demethylmenaquinone methyltransferase, gene menG (SaurJH9_1528), UniProt A5ISZ9, EC 2.1.1.163
  a 2-demethylmenaquinol + S-adenosyl-L-methionine = a menaquinol + S-adenosyl-L-homocysteine + H(+) [RHEA:42640]
  Evidence for the pathway: by sequence model

Pathway: menaquinone biosynthesis (quinol/quinone metabolism) in Staphylococcus aureus (strain JH9).
